Sulfoacetaldehyde (cpd00460) in ModelSEED biochemistry

formula C2H3O4S, charge -1, mass 123.0; SMILES O=CCS(=O)(=O)[O-]; InChIKey JTJIXCMSHWPJJE-UHFFFAOYSA-M

Synonyms: 2-Sulfoacetaldehyde; 2-oxo-ethanesulfonate; 2-oxoethane-1-sulfonate; 2-oxoethanesulfonate; 2-sulfoacetaldehyde; sulfonatoacetaldehyde anion; sulfonatoacetaldehyde(1-)

KEGG C00593; MetaCyc SULFOACETALDEHYDE; ChEBI 58246; BiGG 2saa

Formed in:
- 2-Oxoglutarate + Taurine <=> L-Glutamate + Sulfoacetaldehyde (rxn01233, EC 2.6.1.55)
- H2O + 2 Cytochrome c3+ + Taurine <=> NH3 + 2 Cytochrome c2+ + Sulfoacetaldehyde (rxn01234, EC 1.4.2.-)
- Pyruvate + Taurine <=> L-Alanine + Sulfoacetaldehyde (rxn03924, EC 2.6.1.77)
- H+ + 3-Sulfopyruvate => CO2 + Sulfoacetaldehyde (rxn04026, EC 4.1.1.79)
- 2 Cytochrome c3+ + Isethionate <=> 2 Cytochrome c2+ + Sulfoacetaldehyde (rxn04790, EC 1.1.2.-)
- H2O + Taurine + A <=> NH3 + Sulfoacetaldehyde + AH2 (rxn07197, EC 1.4.99.2)
- CoM => Sulfoacetaldehyde (rxn16015)
- O2 + 4 H+ + Isethionate + Acceptor <=> 2 H2O + Sulfoacetaldehyde + Donor-H2 (rxn23912, EC 1.1.1.-)
- NADH + O2 + H+ + EDS => H2O + NAD + Sulfite + Sulfoacetaldehyde (rxn25794)
- H2O + Taurine + Acceptor <=> NH3 + H+ + Sulfoacetaldehyde + Donor-H2 (rxn27274, EC 1.4.99.2)
- O2 + Isethionate + Donor-H2 <=> 2 H2O + Sulfoacetaldehyde + Acceptor (rxn42294)
- H2O + Taurine + Sulfur-Acceptors <=> NH3 + 2 H+ + Sulfoacetaldehyde + Donor-H2 (rxn49219)
- NAD + Isethionate <=> NADH + H+ + Sulfoacetaldehyde (rxn55704)
- Glyceraldehyde3-phosphate + 4-deoxy-4-sulfo-D-erythrulose <=> D-Xylulose5-phosphate + Sulfoacetaldehyde (rxn57639)
Consumed in:
- Phosphate + Sulfoacetaldehyde => Sulfite + Acetylphosphate (rxn03923, EC 2.3.3.15)
- H2O + NAD + Sulfoacetaldehyde => NADH + 2 H+ + Sulfoacetate (rxn04789, EC 1.2.1.73)
- Sulfoacetaldehyde + AH2 <=> Isethionate + A (rxn06187, EC 1.1.1.313)
- L-Cysteine + Sulfoacetaldehyde => H2O + H+ + 2-(sulfomethyl)thiazolidine-4-carboxylic acid (rxn10603)
- NADP + CoA + Sulfoacetaldehyde <=> NADPH + H+ + Sulfoacetyl-CoA (rxn16401, EC 1.2.1.81)
- NADPH + H+ + Sulfoacetaldehyde <=> NADP + Isethionate (rxn39348, EC 1.1.1.313)